Lipid IV(A) biosynthesis in Rhizobium leguminosarum bv. trifolii (strain WSM2304)

Class: Glycolipid biosynthesis

Sub-pathway: lipid IV(A) from (3R)-3-hydroxytetradecanoyl-[acyl-carrier-protein] and UDP-N-acetyl-alpha-D-glucosamine
Step 1 of 6: Acyl-[acyl-carrier-protein]--UDP-N-acetylglucosamine O-acyltransferase, gene lpxA (Rleg2_1593), UniProt B5ZN93, EC 2.3.1.129
  a (3R)-hydroxyacyl-[ACP] + UDP-N-acetyl-alpha-D-glucosamine = a UDP-3-O-[(3R)-3-hydroxyacyl]-N-acetyl-alpha-D-glucosamine + holo-[ACP] [RHEA:67812]
  Location: Cytoplasm
  Evidence for the pathway: by sequence model
Step 6 of 6: Tetraacyldisaccharide 4'-kinase, gene lpxK (Rleg2_0490), UniProt B5ZRZ4, EC 2.7.1.130
  a lipid A disaccharide + ATP = a lipid IVA + ADP + H(+) [RHEA:67840]
  Function: Transfers the gamma-phosphate of ATP to the 4'-position of a tetraacyldisaccharide 1-phosphate intermediate (termed DS-1-P) to form tetraacyldisaccharide 1,4'-bis-phosphate (lipid IVA).
  Evidence for the pathway: by sequence model
